Dopamine metabolism
KEGG network variation map nt06422, Homo sapiens
Category: Disease view; NDD signaling

[Members]
  Dopamine metabolism (N01530): Tyr+BH4 -- TH -> L-Dopa -- DDC -> Dopamine -- MAO -> DOPAL
  Mutation-caused aberrant SNCA to L-DOPA generation (N01037): SNCA* // TH -> L-Dopa
  Mutation-inactivated PRKN to DOPAL generation (N01039): PRKN* // MAO -> DOPAL
  Transport of dopamine to synaptic vesicle (N01040): Dopamine -- VMAT -> Dopamine(SV)
  Mutation-caused aberrant SNCA to transport of dopamine (N01041): SNCA* -| VMAT2
